Regulon: MCM1 regulon
Species: Candida albicans SC5314
Database: YEASTRACT+
Systematic name: C7_00890C_A
Product: transcription factor
Targets: 1460 genes: 1460 with DNA binding evidence, 3 with expression evidence, 3 with both
Sign: positive means that the factor raises the gene's expression

EMSA (direct evidence; PMID 17041190). Strain SC5314. Condition: in vitro. Genes bound (1):
MDR1

Chip-on-chip (direct evidence; PMID 19055720). Strain SC5314. Condition: Hyphal growth. Genes bound (704):
AAP1, ACE2, ACF2, ADAEC, ADE1, ADE17, ADE4, ADH3, ADH4, ADH5, AGT1, AHA1, AHP1, AKR1, ALO1, ALS1, ALS3, ALS7, AMO1, AOX1, APA2, ARC15, ARC40, ARG2, ARG4,
ARG5,6, ARG8, ARO10, ARO9, ARP9, ATG9, ATO10, ATO2, ATO5, ATO6, ATP16, ATP20, ATS1, AVT4, AXL1, BMH1, BMT1, BMT4, BUD20, BZZ1, C1_00160C_A, C1_00700W_A, C1_01040W_A, C1_01130W_A, C1_01360C_A,
C1_01860W_A, C1_02160W_A, C1_02240W_A, C1_02650W_A, C1_03510C_A, C1_03600W_A, C1_03880C_A, C1_03960C_A, C1_03990W_A, IFD1, C1_04350C_A, REC8, C1_04710C_A, C1_04820C_A, C1_05120W_A, C1_05150C_A, C1_05200C_A, C1_05360C_A, C1_05610W_A, C1_05720W_A, C1_05740C_A, C1_06390W_A, C1_06910C_A, C1_06980C_A, C1_07160C_A,
C1_07510W_A, C1_07660W_A, C1_07780W_A, NUO4, SFH1, C1_08900W_A, C1_08920W_A, C1_09240C_A, C1_09550W_A, RFA3, C1_10110W_A, C1_10170W_A, C1_10420C_A, GPC1, C1_10890C_A, C1_11100W_A, C1_11200W_A, C1_11250W_A, C1_11370C_A, C1_11580W_A, C1_11760C_A, C1_11900C_A, C1_11910W_A, C1_12150C_A, C1_12470W_A,
C1_12570C_A, C1_12580W_A, C1_12610W_A, C1_12670C_A, C1_12680W_A, C1_12700W_A, C1_12840W_A, C1_13560W_A, C1_13810W_A, C2_00870W_A, C2_01190C_A, C2_01630W_A, C2_01760C_A, C2_02130C_A, C2_02580W_A, C2_03110W_A, C2_03130W_A, C2_03360W_A, MNN42, MNN41, C2_03950W_A, C2_04080W_A, C2_04100W_A, C2_04960C_A, C2_05040C_A,
C2_05300C_A, C2_05400W_A, C2_05480C_A, C2_05490W_A, C2_05640W_A, OSH4, C2_05770W_A, C2_06260W_A, C2_06440C_A, C2_06480W_A, C2_06760C_A, C2_06770W_A, C2_07430C_A, C2_07440C_A, C2_07580W_A, C2_07620W_A, C2_07800W_A, C2_07980W_A, C2_08180C_A, C2_08420W_A, FPK1, C2_08950W_A, C2_09240C_A, C2_09280C_A, C2_09330C_A,
C2_09340W_A, C2_09590C_A, C2_09650W_A, C2_09800C_A, C2_09810C_A, C2_09870W_A, C2_09880C_A, C2_09930W_A, C2_10600W_A, C3_00140W_A, C3_00570C_A, C3_01340W_A, C3_02040C_A, C3_02190C_A, C3_02340W_A, C3_02390W_A, C3_02690C_A, C3_02760C_A, C3_02840W_A, C3_03070W_A, C3_03080W_A, C3_03150W_A, C3_03460C_A, C3_03470W_A, C3_04540C_A,
C3_04590W_A, C3_04690C_A, C3_04840C_A, C3_05110W_A, C3_05510W_A, C3_05880C_A, C3_05940C_A, C3_06140W_A, C3_06240C_A, C3_06550C_A, C3_06600C_A, C3_06690C_A, C3_06830C_A, IML3, C3_06970W_A, EVP1, C3_07590W_A, C3_07600W_A, C3_07820W_A, C4_00060W_A, C4_00070C_A, C4_00330C_A, C4_00730C_A, C4_00740W_A, C4_00860C_A,
C4_00920C_A, C4_00940W_A, C4_01020C_A, C4_01090C_A, C4_01560C_A, C4_01800W_A, C4_01840C_A, C4_02080W_A, C4_02160C_A, C4_02260C_A, C4_02330C_A, C4_02340W_A, C4_02450W_A, C4_02820W_A, C4_03080W_A, C4_03190W_A, C4_03290W_A, AIF1, C4_03370C_A, C4_03600C_A, C4_03710C_A, C4_03720C_A, C4_03730C_A, C4_03740W_A, C4_03770W_A,
C4_04350W_A, C4_04670C_A, C4_04810C_A, C4_04980W_A, C4_04990C_A, HUB1, C4_05250W_A, C4_05260W_A, C4_05310W_A, C4_05650W_A, C4_05740C_A, C4_05830W_A, C4_06620C_A, C4_06690C_A, C4_06790W_A, SEM1, C4_07040W_A, C4_07080C_A, C4_07140W_A, C4_07240W_A, C5_00310C_A, C5_00330C_A, C5_00400C_A, DNF2, C5_01090C_A,
C5_01200W_A, C5_01230C_A, C5_01310W_A, C5_01530C_A, C5_02140C_A, PRE4, C5_02330W_A, C5_02390C_A, C5_02400W_A, C5_02480W_A, C5_02590C_A, C5_02620C_A, C5_02800C_A, C5_02810W_A, C5_02920W_A, C5_03150W_A, C5_03430W_A, C5_03670C_A, C5_03950W_A, C5_03960W_A, C5_04140W_A, C5_04300C_A, C5_04470C_A, CSU57, C5_04870W_A,
C5_05210W_A, C5_05440C_A, C6_00120W_A, C6_00290W_A, SME1, C6_00540W_A, C6_00550W_A, C6_00660C_A, C6_00760W_A, C6_00890W_A, C6_01370W_A, GBU1, C6_01850W_A, C6_01950C_A, C6_01960W_A, C6_02280W_A, C6_02410W_A, C6_02930W_A, C6_02950C_A, C6_03300C_A, C6_03310W_A, C6_03320W_A, C6_03470W_A, C6_03540W_A, C6_03600C_A,
C6_03820C_A, C6_04150W_A, C6_04300W_A, C6_04320C_A, C6_04530C_A, C7_00010C_A, C7_00300W_A, C7_00350C_A, C7_00410C_A, C7_00430W_A, C7_00910C_A, C7_01020C_A, C7_01150W_A, C7_01230C_A, C7_01430C_A, C7_01570C_A, C7_01660C_A, C7_01670W_A, C7_01690W_A, C7_01740C_A, MCP1, C7_01910C_A, C7_02110W_A, C7_02120C_A, C7_02160W_A,
C7_02460C_A, DOA10, C7_03230C_A, C7_03370C_A, C7_03380W_A, C7_03560W_A, SDD3, C7_03650W_A, C7_03780C_A, C7_04060W_A, C7_04070C_A, C7_04090C_A, ENV7, CAG1, CCS1, CDC11, CDC14, CDC24, CDC46, CDC54, CDC7, CEF3, CFL4, CIS2, CMK1,
CNS1, COI1, COQ5, COQ6, COX5, CRZ2, CR_00710C_A, CR_00870C_A, CR_01070W_A, CR_01220W_A, GPI15, CR_02260C_A, SEC63, CR_04490C_A, CR_04770C_A, CR_04870C_A, CR_05150W_A, CR_05210W_A, CR_05360C_A, CR_05450C_A, CR_05460W_A, CR_05580C_A, CR_05680C_A, CR_05700C_A, CR_05710C_A,
CR_05880W_A, CR_06010W_A, CR_06070W_A, CR_06290C_A, CR_06310W_A, CR_06510W_A, CR_06930W_A, CR_07160C_A, CR_07220C_A, CR_07250C_A, CR_07320C_A, CR_07460C_A, CR_07470W_A, CR_08290W_A, CR_08310C_A, CR_08430W_A, CR_08440W_A, CR_08900C_A, CR_09070C_A, CR_09100C_A, CR_09590W_A, CR_09670C_A, CR_09750C_A, CR_09830W_A, CR_10120C_A,
CR_10130W_A, CR_10200W_A, CR_10230W_A, CR_10600C_A, CR_10640W_A, CSH1, CTA26, CTA3, CTA8, CTA9, CTF18, CTN3, CYB5, CYM1, CYP1, DBF4, DBP2, DCK1, DDC1, DEM1, DES1, DLD1, DOA1, DOG1, DQD1,
DUG3, DUR32, ECE1, ECM1, ECM33, ECM42, EDC3, EGD2, EIF4E, ERG251, ERG3, ERG5, ERG8, ERO1, ERV25, FAD1, FAS1, FAS2, FAV1, FBP1, FDH3, FET3, FET34, FGR15, FGR24,
FGR37, FGR43, FRE9, GAP6, GAR1, GCD11, GCN5, GDS1, GIT1, GLN1, GLX3, GNP1, GPI8, GPM2, GPX2, GRE3, GRF10, GRP2, GTT1, GTT13, GUT2, HEM13, HEM14, HEM3, HGT18,
HMT1, BIO5, HOM2, HPA2, HRQ2, HRT2, HSE1, HSP31, HSP70, HWP1, HYR1, IDH1, IFD6, IFH1, IFR1, IHD1, ILV5, INN1, INO1, INO2, IRA2, ISA1, KAR2, KEL1, KEM1,
KGD2, KIP2, KRE30, KTI12, LEU4, LIG1, LPG20, LYS1, LYS142, LYS143, LYS144, LYS9, MAC1, MAK32, MCA1, MCM2, MCM3, MDR1, MED21, MED9, MET28, MGM101, MLP1, MNN13, MNN22,
MRPL33, MSI3, MSO1, MTG1, MVB12, MXR1, NCR1, NMD3, NOP1, NUO1, NUP, OAC1, OLE1, OPT8, ORC1, OSM1, OST1, OYE22, OYE32, PAM16, PAN6, PCL1, PCL2, PDE2, PEL1,
PEP8, PEX3, PGA31, PGA4, PGA45, PGA50, PGA62, PHO86, PHR2, PIN3, PLB5, PMS1, PMT2, PMT4, POL30, PRN4, PRO1, PRP45, PTC7, PTR3, PUP2, PUT1, PUT2, QCR7, QDR1,
RAC1, RAD14, RAM2, RAS2, RAT1, RAX2, RBT1, RCK2, RCT1, RCY1, RER2, RET2, RFC1, RGT1, RIM101, RIP1, RNR1, ROA1, RPB8, RPC31, RPL10, RPL18, RPL32, RPL35, RPL38,
RPL40B, RPL42, RPL5, RPL8B, RPS17B, RPS21, RPS24, RPS26A, RPS42, RPS4A, RPS7A, RRS1, RTA2, RTF1, RVB2, SAL6, SAM35, SAM4, SAP5, SCW4, SDS22, SEC21, SET6, SFT1, SGT1,
SGT2, SLN1, SMC3, SMC5, SMX4, SNF1, SNF4, SNL1, SNO1, SOD5, SOD6, SPO1, SPO11, SPR3, SRB1, SRB8, SSD1, SSU1, STR2, SUA71, SWE1, SWI1, SWR1, SYG1, TBF1,
TCO89, TDH3, TEN1, TFG1, TGL99, THG1, TIF4631, TIM10, TIM13, TIM21, TLO1, TMA19, TOM20, TOP2, TPM2, TRP5, TRS20, TSR1, TYR1, UBI4, UBP6, UCF1, UGA2, UGP1, ULP2,
URA7, VID21, VMA8, VPS2, VPS22, VPS28, VPS34, VPS41, VPS53, WAL1, WSC2, WSC4, XOG1, XUT1, YFH1, YHB4, YHM1, YIM1, YKE2, YMX6, ZCF1, ZCF2, ZCF3, ZCF35, ZCF9,
ZDS1, ZNC1, ZSF1, ZUO1

Chip-on-chip (direct evidence; PMID 19055720). Strain SC5314. Condition: Yeast growth. Genes bound (725):
AAT21, AAT22, ACE2, ACF2, ACS2, ACT1, ADAEC, ADE17, ADE8, ADH1, ADH4, ADK1, AGT1, AGP2, ALO1, ALS4, AMO1, AMO2, APA2, APE2, APE3, APR1, AQY1, ARA1, ARC15,
ARC18, ARE2, ARG3, ARG5,6, ARG8, ARO10, ARO4, ARO8, ARO80, ASE1, ASH1, ASR1, ASR3, ATG9, ATO6, ATP16, ATP20, ATP4, ATP5, AXL1, AYR2, BFA1, BMT6, BUR2, BZZ1,
C1_00160C_A, C1_00310W_A, C1_00540C_A, C1_01630W_A, C1_02040C_A, ATG5, C1_02330C_A, C1_02450C_A, C1_02650W_A, PMP5, C1_02800W_A, C1_03490W_A, C1_03720C_A, C1_03880C_A, C1_03940W_A, C1_03990W_A, IFD1, C1_04180W_A, BST1, C1_04270C_A, C1_04350C_A, C1_04580C_A, C1_04700C_A, C1_04820C_A, C1_05010C_A,
C1_05120W_A, C1_05150C_A, C1_05890W_A, C1_06360W_A, C1_06380C_A, C1_06390W_A, C1_06430C_A, C1_06470W_A, C1_06500W_A, C1_06510C_A, C1_06540C_A, C1_06970C_A, C1_07010W_A, C1_07440W_A, C1_07660W_A, C1_08770W_A, C1_08890C_A, C1_08900W_A, C1_09060C_A, C1_09240C_A, C1_09320C_A, C1_09710C_A, C1_10280C_A, C1_10350C_A, C1_10420C_A,
C1_10440W_A, C1_10500W_A, C1_10710C_A, C1_10810W_A, C1_11200W_A, C1_11900C_A, C1_11910W_A, C1_12150C_A, C1_12570C_A, C1_12580W_A, C1_13130C_A, C1_13190W_A, C1_13250W_A, C1_13790C_A, C1_13810W_A, C1_14160W_A, C1_14320C_A, C1_14330W_A, C2_00110W_A, C2_00180C_A, C2_00630C_A, C2_00740C_A, C2_00870W_A, C2_01220W_A, C2_01240C_A,
C2_01250W_A, C2_01630W_A, C2_01690W_A, C2_01760C_A, C2_02050C_A, C2_02310W_A, C2_02580W_A, C2_02720W_A, C2_02920W_A, C2_03140C_A, C2_03150C_A, C2_03530W_A, C2_03900C_A, C2_04080W_A, C2_04300C_A, C2_04500W_A, C2_04770W_A, C2_04960C_A, C2_05480C_A, C2_05490W_A, C2_05820W_A, C2_06260W_A, C2_06760C_A, C2_06770W_A, C2_06890C_A,
C2_07140W_A, C2_07580W_A, C2_08420W_A, C2_08830W_A, C2_09030W_A, C2_09670C_A, C2_09680W_A, C2_09800C_A, C2_09810C_A, C2_09870W_A, C2_09930W_A, C2_09960W_A, C2_09980W_A, C2_10320C_A, MIG2, C2_10600W_A, C3_00450C_A, C3_01100W_A, C3_01310W_A, C3_01540W_A, C3_01690W_A, C3_02020W_A, C3_02190C_A, C3_03070W_A, C3_03080W_A,
C3_03460C_A, C3_03470W_A, C3_03680W_A, C3_04100W_A, C3_04120C_A, C3_04130W_A, C3_04590W_A, C3_04810C_A, C3_05110W_A, C3_05250C_A, C3_05280C_A, C3_05290C_A, C3_05320W_A, C3_05880C_A, C3_06140W_A, C3_06240C_A, C3_06760W_A, C3_06830C_A, C3_06860C_A, C3_07110W_A, C3_07120W_A, C3_07370W_A, C3_07580W_A, C3_07590W_A, C3_07820W_A,
C4_00170W_A, C4_00250W_A, C4_00750C_A, C4_00880W_A, C4_00920C_A, C4_01340W_A, C4_01420W_A, C4_01560C_A, C4_01780C_A, C4_01800W_A, C4_01840C_A, C4_01970W_A, C4_02260C_A, C4_02450W_A, C4_02570C_A, C4_02580W_A, MGM1, C4_03050C_A, C4_03200C_A, C4_03290W_A, CPD2, AIF1, C4_03710C_A, C4_03720C_A, C4_03770W_A,
C4_04350W_A, C4_04670C_A, C4_04750W_A, C4_04760C_A, C4_05310W_A, SEG1, C4_05830W_A, C4_05870C_A, C4_06620C_A, C4_06790W_A, SEM1, C4_07040W_A, C4_07080C_A, C4_07140W_A, C5_00030W_A, C5_00400C_A, SET5, C5_01090C_A, C5_01220W_A, C5_01230C_A, C5_01310W_A, C5_01530C_A, C5_01900C_A, SRG1, C5_02590C_A,
C5_02920W_A, C5_03110C_A, C5_03670C_A, CSU52, C5_04140W_A, CSU57, C5_04870W_A, C5_04950C_A, C6_00080C_A, C6_00090W_A, RHT1, C6_00120W_A, C6_00310W_A, C6_00660C_A, GPX31, C6_00890W_A, C6_00920W_A, C6_01370W_A, C6_01750C_A, C6_01780C_A, C6_01810W_A, C6_01920C_A, C6_01950C_A, C6_01960W_A, C6_02150C_A,
C6_02420W_A, C6_02450W_A, C6_02560W_A, C6_02620C_A, C6_02950C_A, C6_02960W_A, C6_03240W_A, C6_03280W_A, C6_03300C_A, C6_03320W_A, C6_03390W_A, C6_03550C_A, C6_03600C_A, C6_03800C_A, C6_04150W_A, C7_00230W_A, C7_00310C_A, C7_00410C_A, C7_00430W_A, C7_00770W_A, C7_00810W_A, C7_02130W_A, C7_02140W_A, C7_02160W_A, C7_02370W_A,
C7_02540W_A, DOA10, C7_02920W_A, C7_03230C_A, C7_03240W_A, C7_03560W_A, C7_03780C_A, C7_04090C_A, C7_04210C_A, CAM1-1, CAR1, CAR2, CAS4, CAT2, CBP1, CDC12, CDC14, CDC46, CDC54, CDC6, CDR4, CEF1, CEF3, CHA1, CIS2,
CLG1, CMK1, COI1, COQ5, COX5, CPA2, CPY1, CRL1, CRP1, CRZ2, CR_00130C_A, CR_00370W_A, VHR1, CR_00870C_A, CR_01250C_A, CR_01340W_A, CR_01670W_A, FRK1, CR_02270C_A, CR_02770C_A, MRP21, CR_02960W_A, CR_03520C_A, CR_03530W_A, CR_03540W_A,
CR_03640C_A, CR_03710C_A, CR_03940W_A, SEC63, CR_04770C_A, CR_04820W_A, CR_04870C_A, CR_05030W_A, CR_05210W_A, CR_05450C_A, CR_05460W_A, CR_05580C_A, CR_05680C_A, CR_05700C_A, CR_05710C_A, CR_06140W_A, CR_06310W_A, CR_06510W_A, CR_06650C_A, CR_07120C_A, CR_07460C_A, CR_07470W_A, CR_08440W_A, CR_08920W_A, CR_09100C_A,
CR_09140C_A, CR_09670C_A, CR_09700W_A, CR_09750C_A, CR_09830W_A, CR_09840C_A, CR_10140W_A, CR_10230W_A, CR_10260W_A, CR_10380C_A, CR_10390W_A, CR_10640W_A, CSH1, CTA26, CTA3, CTA9, CTF5, CTM1, CWH43, CYB5, CYM1, CYP1, CYS3, CYT2, DAL7,
DAP2, DBF4, DBP2, DCK1, DLD1, DLH1, DOG1, DPP2, DUG3, DUN1, DUR1,2, DUR32, EAF6, ECM1, ECM38, EDC3, EFB1, EGD2, EMC9, EMP24, ENA21, ENO1, ERG13, ERG25, ERG251,
ERG4, ERG5, ERG7, ERV25, ERV29, EXG2, FAD2, FAS1, FAS2, FBA1, FDH3, FET33, FGR15, FGR17, FGR29, FGR3, FGR37, FGR46, FLU1, FOX3, FRE9, FRS2, FUM12, GAL10, GAL7,
GAP1, GAP2, GAP5, GAR1, GCA1, GCY1, GFA1, GIS2, GLN1, GLT1, GLX3, GNP1, GOR1, GPD2, GPM1, GPM2, GPX2, GRP2, GRR1, GST2, GTT1, HCR1, HEX3, HFL2, HGT20,
HGT7, HHT2, HMT1, HOF1, HPA2, HRQ2, HSK3, HSP21, HTA1, HTA2, HTB1, HXK2, IFD6, IFF11, IFR1, ILV2, ILV5, ILV6, INN1, INO2, IQG1, ISA1, KEL1, KIN3, KIP2,
LAT1, LEU1, LEU4, LEU42, LHS1, LPG20, LSC2, LYS1, LYS144, LYS22, LYS9, MAC1, MAF1, MAK21, MCM2, MCM3, MDJ2, MDR1, MED21, MET16, MET28, MET6, MEU1, MIG1, MLP1,
MNN14, MNN22, MNN23, MOB1, MPS1, MRR1, MSI3, MSO1, MTR10, MVB12, MYO1, NAB3, NAP1, NDE1, NIF3, NOC4, NOP1, NOT5, NTH1, NUP, OLE1, OP4, OPT3, OPT6, OPT8,
ORC1, ORC3, OST1, OYE22, OYE23, OYE32, PCL2, PDB1, PDE2, PDI1, PDR16, PET9, PEX3, PFK1, PFK2, PGA14, PGA17, PGA25, PGA32, PGA50, PGA52, PGA56, PGA59, PGA62, PGA63,
PGK1, PHO86, PIL1, PIN4, PIR1, PKC1, PLB4.5, PLB5, PRO3, PRP3, PRP45, PRY1, PSA2, PSD1, PTH1, PTR22, PUT1, PUT2, PUT4, QCR7, QDR1, QDR2, RAC1, RAD16, RAV2,
RAX2, RBR2, RBT5, RCT1, RGT1, RIM101, RNR1, RNR3, ROA1, RPB8, RPL13, RPL14, RPL15A, RPL16A, RPL17B, RPL2, RPL21A, RPL32, RPL35, RPL37B, RPL39, RPL40B, RPL42, RPL43A, RPL5,
RPL6, RPN7, RPP1B, RPP2B, RPS10, RPS15, RPS16A, RPS17B, RPS21B, RPS22A, RPS27A, RPS3, RPS6A, RPS7A, RRS1, RSR1, RTA2, RTF1, RTG3, SAC7, SAH1, SAM2, SAP10, SAP30, SAP9,
SCS7, SCW4, SEC12, SEC2, SEC21, SEC61, SEC65, SET6, SFT1, SGD1, SGS1, SHA3, KER1, SMF3, SNF4, SNG3, SNL1, SOF1, SOU1, SPO11, SRB1, SSA2, SSC1, SSH1, STF2,
STI1, STT4, STV1, SUA71, SUT1, TAL1, TBF1, TCO89, TDH3, TEF2, THR4, TIF, TIF4631, TIM17, TKL1, TMA19, TOM20, TPS1, TPS3, TRM2, TRS20, TRY4, TYE7, UBI4, UCF1,
UGA1, UPC2, URA1, URA7, VAN1, VPS41, VPS53, VPS8, WH11, XYL2, YAE1, YFH1, YHM1, YKE2, YST1, YWP1, ZCF11, ZCF17, ZCF2, ZCF22, ZCF3, ZCF39, ZCF4, ZCF9, ZSF1

Chip-on-chip (direct evidence; PMID 21299649). Strain SC5314. Condition: Control. Genes bound (635):
AAF1, ABP2, ACE2, ACH1, ADAEC, ADE17, ADH1, ADH4, ADK1, AGT1, AGA1, AGP2, AHR1, ALS1, ALS4, AMO1, AMO2, APN2, APR1, ARC18, ARF3, ARG1, ARG11, ARG3, ARG4,
ARG8, ARO4, ASE1, ASG1, ASG7, ATP16, ATP20, ATP4, BGL2, BMT4, BRG1, BUL1, C1_00160C_A, C1_00210C_A, C1_00540C_A, C1_01360C_A, HOT1, C1_01510W_A, C1_01950C_A, C1_02240W_A, C1_02320C_A, C1_02330C_A, C1_02470W_A, TCB3, C1_03120W_A,
C1_03870C_A, IFD1, C1_04030W_A, C1_04150C_A, C1_04180W_A, C1_04350C_A, C1_04580C_A, C1_04800C_A, C1_05120W_A, C1_05150C_A, C1_05890W_A, C1_05900W_A, C1_05950C_A, C1_06190C_A, C1_06360W_A, C1_06440C_A, C1_06480C_A, C1_07040C_A, C1_07640C_A, C1_08340C_A, C1_08890C_A, C1_08900W_A, C1_09240C_A, C1_09540W_A, C1_09570W_A,
C1_09910C_A, C1_10360C_A, C1_10420C_A, C1_10840C_A, C1_10850W_A, C1_10880W_A, C1_11080W_A, C1_11320C_A, CIS312, C1_11720W_A, C1_11770C_A, C1_11790W_A, C1_11930W_A, CWP419, C1_12150C_A, C1_13250W_A, C1_13280C_A, C1_13290W_A, C1_13330C_A, C1_13810W_A, C1_14350W_A, C2_00630C_A, C2_00640W_A, C2_00690W_A, C2_01220W_A,
C2_01630W_A, C2_01930C_A, C2_02050C_A, C2_02230C_A, C2_02390W_A, C2_02580W_A, C2_02750C_A, C2_03530W_A, MNN42, C2_03700W_A, C2_04080W_A, C2_04410W_A, C2_04960C_A, C2_05060C_A, C2_05480C_A, C2_05490W_A, C2_05590C_A, C2_06430C_A, C2_06990W_A, C2_07410W_A, C2_08150W_A, C2_08830W_A, C2_09510C_A, C2_09810C_A, C2_09860C_A,
C2_09870W_A, C2_09880C_A, C3_00310C_A, C3_00730W_A, EIS1, C3_01050C_A, C3_01150C_A, C3_01310W_A, C3_01800C_A, C3_02120W_A, C3_02190C_A, C3_02210C_A, C3_02290W_A, C3_02330C_A, C3_02340W_A, BET5, C3_03470W_A, C3_03690W_A, C3_04100W_A, C3_04260W_A, C3_04510W_A, C3_04840C_A, C3_05090C_A, C3_05110W_A, C3_05160C_A,
C3_05250C_A, C3_05290C_A, C3_05450C_A, C3_06240C_A, C3_06860C_A, C3_07100C_A, C3_07110W_A, C3_07170C_A, C3_07380W_A, C3_07550C_A, C4_00260W_A, C4_01340W_A, C4_01560C_A, C4_01800W_A, C4_02160C_A, C4_02400C_A, C4_02450W_A, C4_02740W_A, C4_03050C_A, AIF1, C4_03600C_A, C4_03710C_A, C4_03830W_A, C4_03860C_A, C4_03880W_A,
C4_04800W_A, C4_05250W_A, C4_05590W_A, C4_05900C_A, C4_06420W_A, C4_06790W_A, C4_07040W_A, C5_00400C_A, C5_01070C_A, C5_01090C_A, C5_01220W_A, C5_01530C_A, C5_01540W_A, OPY1, SRG1, C5_02590C_A, C5_02920W_A, C5_03170C_A, C5_03530C_A, C5_03670C_A, CSU52, C5_03930C_A, C5_03950W_A, C5_04050W_A, C5_04140W_A,
C5_04290C_A, CSU57, C5_04610W_A, C5_04860C_A, C5_04870W_A, C5_04960W_A, C5_05510C_A, RHT1, C6_00120W_A, C6_00490W_A, C6_00760W_A, C6_00810C_A, GPX31, C6_00890W_A, C6_01300W_A, C6_01370W_A, C6_01550C_A, C6_01920C_A, C6_01950C_A, C6_01960W_A, C6_02090C_A, C6_02150C_A, C6_02160W_A, C6_02330W_A, C6_02410W_A,
C6_02450W_A, C6_02680W_A, C6_02950C_A, C6_02960W_A, C6_03320W_A, C6_03470W_A, C6_03600C_A, C6_03820C_A, C6_03880W_A, C6_04140C_A, C6_04150W_A, C7_00240W_A, C7_00490C_A, C7_01440W_A, C7_02140W_A, C7_02160W_A, C7_02920W_A, C7_03230C_A, C7_03240W_A, C7_03780C_A, C7_04090C_A, ENV7, C7_04210C_A, CAM1, CAN1,
CAN2, CAP1, CAR1, CAT2, CBF1, CBK1, CCE1, CDC19, CDC20, CDC37, CDC5, CDC54, CDC6, CDR1, CFL11, CHS1, CHS3, CHS8, CHT2, CIS2, CLB2, CMK1, COX4, CPA1, CPA2,
CRP1, CRZ2, CR_00040C_A, CR_00370W_A, CR_01320C_A, CR_01340W_A, FRK1, CR_02260C_A, CR_02620C_A, CR_03020C_A, CR_03470W_A, CR_03780C_A, SEC63, CR_04230W_A, CR_04270C_A, CR_04500C_A, CR_04760C_A, CR_04830C_A, CR_04870C_A, CR_04880W_A, CR_05210W_A, CR_05580C_A, CR_05700C_A, CR_06140W_A, CR_06310W_A,
CR_06650C_A, CR_07460C_A, CR_07470W_A, CR_07640C_A, CR_09100C_A, CR_09490W_A, CR_09530C_A, CR_09620C_A, CR_09670C_A, CR_09700W_A, CR_09750C_A, CR_09830W_A, CR_10260W_A, CSE4, CSH1, CSR1, CTA4, CTA8, CTA9, CTN3, CUP9, CYB5, CYK3, DAG7, DAL5,
DAL7, DAL9, DBF2, DBP2, DEF1, DHH1, DOG1, DPP1, DUN1, DUR32, DYN1, EAP1, ECM1, ECM33, ECM331, ECM42, EFG1, ELF1, EMC9, EMP24, ENA21, ERG13, ERG24, ERV25, FAD2,
FBP1, FCR1, FDH3, FESUR1, FET31, FGR15, FGR17, FGR27, FGR29, FGR3, FGR37, FGR42, FLC3, FLO8, FOX3, FRE9, GAL1, GAL10, GAP1, GAP4, GAP6, GCN4, GDS1, GEF2, GFA1,
GIG1, GIN4, GIT2, GLC7, GLN1, GLN3, GLX3, GPD2, GPI7, GPM2, GPR1, GPT1, GPX2, GRP2, GRR1, GSC1, GSG1, GTR1, GTT1, GYP8, HGT1, HGT8, HIP1, HNM1, HOF1,
HRQ2, HRT2, HST3, HSX11, HWP1, HXK2, ICL1, IDP2, IFD6, IHD1, IHD2, ILV2, INN1, INO1, INO2, INT1, IPT1, IQG1, ISA1, ISU1, KEL1, KIP2, KRR1, KTI11, LEU1,
LEU4, LHS1, LSP1, LTE1, LYS1, LYS144, LYS4, LYS9, MAC1, MAK21, MCM1, MCM2, MCM3, MDJ2, MDM34, MDR1, MEA1, MED21, MET28, MIG1, MKK2, MLS1, MNN14, MNN22, MOB1,
MP65, MRP7, MRR1, MRV1, MSB2, MSO1, MTM1, MYO1, NAB3, NCE102, NCE103, NCP1, NHP6A, NIF3, NRG1, NRM1, NUP, OLE1, OP4, OPT3, OPT8, OYE22, OYE32, PCL2, PDC11,
PDE2, PEA2, PEX3, PFK1, PGA17, PGA23, PGA32, PGA34, PGA38, PGA50, PGA56, PGA59, PGK1, PHA2, PHM5, PHM7, PHO100, PHO4, PHO8, PHO84, PHO86, PHR2, PIL1, PKC1, PLB5,
PMT2, PMT6, PRO3, PRP45, PRY1, PTH1, PTP3, PTR22, PUT1, PUT2, QCR7, QDR3, RAC1, RAS2, RAX1, RAX2, RBR1, RBR2, RCH1, RCT1, RFG1, RHB1, RHR2, RIM101, RKI1,
RNR21, RNR3, ROA1, ROB1, RPB8, RPC31, RPL16A, RPL18, RPL19A, RPL20B, RPL21A, RPL24A, RPL29, RPL32, RPN4, RPS12, RPS14B, RPS26A, RPS3, RPS30, RPS42, RPS7A, RPS8A, RRS1, RTA2,
RTA3, RTF1, SAC7, SAL6, SAM2, SAP5, SBP1, SCH9, SCS7, SCW11, SCW4, SDH12, SEC18, SEC61, SEC7, SEN2, SEO1, SFP1, SFT1, SFU1, SHA3, SIM1, SIT1, SLC1, KER1,
SLN1, SLR1, SMD3, SMI1, SMM1, SNL1, SOD5, SOK1, SPO11, SPT23, SSA2, SSR1, SSY1, STP2, SUN41, SUR7, SUT1, SWE1, TBF1, TCC1, TCO89, TDH3, TEC1, THR4, TLO1,
TMA19, TOM20, TOP1, TOS1, TPK1, TPS1, TRS20, TRY4, TSC11, TUB1, TYE7, UGA1, URA3, URA7, UTR2, VPH1, VPS41, VPS53, VRG4, WOR2, XOG1, YHM1, YOR1, YOX1, YPT53,
YSA1, YWP1, ZCF17, ZCF2, ZCF20, ZCF22, ZCF3, ZCF6, ZCF9, ZRT2

Northern blot - wt vs TF mutant (indirect evidence; PMID 12581351). Strain SC5314. Condition: YPD + doxycycline at 30oC. Genes negatively regulated (1):
HWP1

GFP - wt vs TF mutant (indirect evidence; PMID 21343453). Strain SC5314. Condition: Benomyl. Genes positively regulated (1):
MDR1

RT-PCR - wt vs TF overexpression (indirect evidence; PMID 32345638). Strain SN152. Condition: SDG (minmal medium) growth at 37.C for 6h. Genes positively regulated (1):
ECE1

RT-PCR - wt vs TF overexpression (indirect evidence; PMID 32345638). Strain SN152. Condition: SDG (minmal medium) growth at 37.C for 6h with 10% human serum. Genes positively regulated (1):
ECE1
